MNXR163907: biliverdin reductase

Reaction: bilirubin IXbeta + NAD(P) = biliverdin IXbeta + NAD(P)H
Not balanced or not checked.
Compounds:
- bilirubin IXbeta (MNXM1100530; chebi:228295), C33H34N4O6, charge -2, SMILES C=CC1=C(/C=C2/NC(=O)C(C=C)=C2C)NC(CC2=C(C)C(CCC(=O)[O-])=C(/C=C3/NC(=O)C(C)=C3CCC(=O)[O-])N2)=C1C
- NAD(P) (MNXM137; metacycM:NAD-P-OR-NOP), C21H25N7O14P2*, charge -1, SMILES [*]O[C@@H]1[C@H](O)[C@@H](COP(=O)([O-])OP(=O)([O-])OC[C@H]2O[C@@H]([N+]3=CC=CC(C(N)=O)=C3)[C@H](O)[C@@H]2O)O[C@H]1N1C=NC2=C(N)N=CN=C21
- biliverdin IXbeta (MNXM1100685; chebi:136509), C33H32N4O6, charge -2, SMILES C=CC1=C(/C=C2\NC(=O)C(C=C)=C2C)NC(/C=C2\N=C(/C=C3\NC(=O)C(C)=C3CCC(=O)[O-])C(CCC(=O)[O-])=C2C)=C1C
- NAD(P)H (MNXM162231; metacycM:NADH-P-OR-NOP), C21H26N7O14P2*, charge -2, SMILES [*]O[C@@H]1[C@H](O)[C@@H](COP(=O)([O-])OP(=O)([O-])OC[C@H]2O[C@@H](N3C=CCC(C(N)=O)=C3)[C@H](O)[C@@H]2O)O[C@H]1N1C=NC2=C1N=CN=C2N
EC numbers: 1.3.1.24 (biliverdin reductase)

The same reaction in each source database:
- MetaCyc RXN-18345: bilirubin-IX beta + NAD(P)+ <= biliverdin-IX beta + NAD(P)H + H+
- ModelSEED rxn46785: NAD-P-OR-NOP + 1,10,19,22,23,24-hexahydro-2,8,12,17-tetramethyl-1,19-dioxo-13,18-divinylbiline-3,7-dipropanoate = H+ + NADH-P-OR-NOP + 3,7-bis(2-carboxyethyl)-2,8,12,17-tetramethyl-13,18-divinylbilin-1,19(21H,24H)-dione
